Relations of Homo sapiens SPX in Comparative Toxicogenomics Database, through Pathway Commons
Pathway Commons computed the links between genes from records about chemicals. Many just mean that two genes share a chemical or a treatment in the cited papers.

SPX has its expression controlled by NOG [PMID 27188386].
SPX is affected by 2,2',4,4'-Tetrabromodiphenyl ether [PMID 31173147]; 2-palmitoylglycerol [PMID 37199045]; 4,4'-sulfonyldiphenol [PMID 25912373]; Copper [PMID 20971185]; N-Nitrosopyrrolidine [PMID 32234424]; S-(1,2-dichlorovinyl)-L-cysteine [PMID 35811015]; acrolein [PMID 32699268]; aflatoxin B1 [PMID 27153756]; all-trans-retinoic acid [PMID 21934132]; alpha-pinene [PMID 32699268]; belinostat [PMID 27188386]; benzo[a]pyrene [PMID 27901495]; cisplatin [PMID 27392435]; cyclosporin A [PMID 20106945, 25562108, 27989131]; decabromodiphenyl ether [PMID 24834073]; dorsomorphin [PMID 27188386]; entinostat [PMID 27188386]; lipopolysaccharide [PMID 35811015]; ozone [PMID 32699268]; paracetamol [PMID 29067470]; perfluorononanoic acid [PMID 25812627, 32588087]; perfluorooctane-1-sulfonic acid [PMID 25812627]; perfluorooctanoic acid [PMID 25812627, 36326898]; phenylmercury acetate [PMID 26272509, 27188386]; potassium chromate [PMID 22714537].
SPX is affected by silicon dioxide [PMID 23806026, 25895662]; sodium arsenite [PMID 34032870]; valproic acid [PMID 23179753, 24383497, 25979313, 26272509, 27188386, 28001369 and 1 more]; volatile organic compound [PMID 32699268]; vorinostat [PMID 26272509, 27188386]; zoledronic acid [PMID 24714768].